Organism: Homo sapiens

Receptors in cell-cell communication lists:
- EPHA2 (Ephrin type-A receptor 2): listed by Baccin 2019 (via LIANA), CellCall (via LIANA), CellChatDB (via LIANA), CellChatDB v2, CellPhoneDB (via LIANA), CellPhoneDB v5, CellTalkDB, Cellinker (via LIANA), ConnectomeDB2025, EMBRACE (via LIANA), ICELLNET v2, LIANA consensus, LRdb, NicheNet v1, NicheNet v2, OmniPath ligrecextra, Pavlicev 2017, Ramilowski 2015, connectomeDB2020, iTALK; EPHA signalling; cell-cell contact; Signaling by Ephrin; ligand-receptor; Growth factor: Ephrins; plasma membrane ligand; literature supported; stimulation; PMID 15114347, 24003208, 11114742, 8755474, 15777695, 22568954, 9267020, 23331499, 18988627, 10072375
- EPHA4 (Ephrin type-A receptor 4): listed by Baccin 2019 (via LIANA), CellCall (via LIANA), CellChatDB (via LIANA), CellChatDB v2, CellPhoneDB (via LIANA), CellPhoneDB v5, CellTalkDB, Cellinker (via LIANA), ConnectomeDB2025, EMBRACE (via LIANA), ICELLNET v2, LIANA consensus, LRdb, NicheNet v1, NicheNet v2, OmniPath ligrecextra, Pavlicev 2017, Ramilowski 2015, connectomeDB2020, iTALK; EPHA signalling; cell-cell contact; Signaling by Ephrin; ligand-receptor; Growth factor: Ephrins; plasma membrane ligand; inferred from the human pair; literature supported; stimulation; PMID 15114347, 24003208, 11114742, 9330863, 22568954, 19836338
- EPHA5 (Ephrin type-A receptor 5): listed by Baccin 2019 (via LIANA), CellCall (via LIANA), CellChatDB (via LIANA), CellChatDB v2, CellPhoneDB (via LIANA), CellPhoneDB v5, CellTalkDB, Cellinker (via LIANA), ConnectomeDB2025, EMBRACE (via LIANA), ICELLNET v2, LIANA consensus, LRdb, NicheNet v1, NicheNet v2, OmniPath ligrecextra, Pavlicev 2017, Ramilowski 2015, connectomeDB2020, iTALK; EPHA signalling; cell-cell contact; Signaling by Ephrin; ligand-receptor; Growth factor: Ephrins; plasma membrane ligand; inferred from the human pair; literature supported; stimulation; PMID 15114347, 24003208, 11114742, 9330863, 10531456, 22568954, 23331499, 9576626, 10072375
- EPHA7 (Ephrin type-A receptor 7): listed by Baccin 2019 (via LIANA), CellCall (via LIANA), CellChatDB (via LIANA), CellChatDB v2, CellPhoneDB (via LIANA), CellPhoneDB v5, CellTalkDB, Cellinker (via LIANA), ConnectomeDB2025, EMBRACE (via LIANA), ICELLNET v2, LIANA consensus, LRdb, NicheNet v1, NicheNet v2, OmniPath ligrecextra, Pavlicev 2017, Ramilowski 2015, connectomeDB2020, iTALK; EPHA signalling; cell-cell contact; Signaling by Ephrin; ligand-receptor; Growth factor: Ephrins; plasma membrane ligand; inferred from the human pair; literature supported; stimulation; PMID 15114347, 24003208, 11114742, 9330863, 10366629, 22568954, 23331499, 9576626
- EPHA8 (Ephrin type-A receptor 8): listed by Baccin 2019 (via LIANA), CellCall (via LIANA), CellChatDB (via LIANA), CellChatDB v2, CellPhoneDB (via LIANA), CellPhoneDB v5, CellTalkDB, Cellinker (via LIANA), ConnectomeDB2025, EMBRACE (via LIANA), ICELLNET v2, LIANA consensus, LRdb, NicheNet v1, NicheNet v2, OmniPath ligrecextra, Pavlicev 2017, Ramilowski 2015, connectomeDB2020, iTALK; EPHA signalling; cell-cell contact; Signaling by Ephrin; ligand-receptor; Growth factor: Ephrins; plasma membrane ligand; inferred from the human pair; literature supported; stimulation; PMID 15114347, 24003208, 11114742, 9330863, 22568954, 23331499, 9576626
- EPHA1 (Ephrin type-A receptor 1): listed by CellCall (via LIANA), CellChatDB (via LIANA), CellChatDB v2, CellPhoneDB (via LIANA), CellPhoneDB v5, CellTalkDB, Cellinker (via LIANA), ConnectomeDB2025, EMBRACE (via LIANA), ICELLNET v2, LIANA consensus, LRdb, NicheNet v1, NicheNet v2, OmniPath ligrecextra, Pavlicev 2017, Ramilowski 2015, connectomeDB2020, iTALK; EPHA signalling; cell-cell contact; Signaling by Ephrin; ligand-receptor; Growth factor: Ephrins; plasma membrane ligand; inferred from the human pair; putative; PMID 15114347, 24003208, 22568954, 11114742, 28589441
- EPHA3 (Ephrin type-A receptor 3): listed by Baccin 2019 (via LIANA), CellCall (via LIANA), CellChatDB (via LIANA), CellChatDB v2, CellPhoneDB v5, CellTalkDB, Cellinker (via LIANA), ConnectomeDB2025, EMBRACE (via LIANA), ICELLNET v2, LIANA consensus, LRdb, NicheNet v1, NicheNet v2, OmniPath ligrecextra, Pavlicev 2017, Ramilowski 2015, connectomeDB2020, iTALK; EPHA signalling; cell-cell contact; Signaling by Ephrin; ligand-receptor; Growth factor: Ephrins; plasma membrane ligand; inferred from the human pair; literature supported; PMID 15114347, 24003208, 11114742, 9330863, 9751130, 22568954
- EPHA6 (Ephrin type-A receptor 6): listed by Baccin 2019 (via LIANA), CellCall (via LIANA), CellTalkDB, Cellinker (via LIANA), ConnectomeDB2025, EMBRACE (via LIANA), HPMR (via LIANA), LIANA consensus, LRdb, NicheNet v1, NicheNet v2, OmniPath ligrecextra, Ramilowski 2015, connectomeDB2020, iTALK; plasma membrane ligand; inferred from the human pair; literature supported; stimulation; PMID 11114742, 9330863, 22568954, 9576626, 10072375, 23331499
- EPHA10 (Ephrin type-A receptor 10): listed by CellTalkDB, Cellinker (via LIANA), ConnectomeDB2025, LIANA consensus, LRdb, NicheNet v2; PMID 11114742, 15777695
- EPHB2 (Ephrin type-B receptor 2): listed by ConnectomeDB2025, NicheNet v1; inferred from the human pair; predicted; PMID 22568954
- CLDN4 (Claudin-4): listed by Cellinker (via LIANA)
- EPHB1 (Ephrin type-B receptor 1): listed by NicheNet v1; predicted
- EPHB3 (Ephrin type-B receptor 3): listed by NicheNet v1; predicted
- EPHB4 (Ephrin type-B receptor 4): listed by NicheNet v1; predicted
- EPHB6 (Ephrin type-B receptor 6): listed by NicheNet v1; predicted
- TGFBR1 (TGF-beta receptor type-1): listed by NicheNet v1; predicted

Ligand: EFNA2
Protein name: Ephrin-A2